Lipopolysaccharide Biosynthesis III (SMP0474696)

Organism: Escherichia coli (strain K12)
Category: Metabolite Pathway / Metabolic

Description
E. coli lipid A is synthesized on the cytoplasmic surface of the inner membrane. The pathway can start from the fructose 6-phosphate that is either produced in the glycolysis and pyruvate dehydrogenase or be obtained from the interaction with D-fructose interacting with a mannose PTS permease. Fructose 6-phosphate interacts with L-glutamine through a D-fructose-6-phosphate aminotransferase resulting into a L-glutamic acid and a glucosamine 6-phosphate. The latter compound is isomerized through a phosphoglucosamine mutase resulting a glucosamine 1-phosphate. This compound is acetylated, interacting with acetyl-CoA through a bifunctional protein glmU resulting in a Coenzyme A, hydrogen ion and N-acetyl-glucosamine 1-phosphate. This compound interact with UTP and hydrogen ion through the bifunctional protein glmU resulting in a pyrophosphate and a UDP-N-acetylglucosamine. This compound interacts with (3R)-3-hydroxymyristoyl-[acp] through an UDP-N-acetylglucosamine acyltransferase resulting in a holo-[acp] and a UDP-3-O[(3R)-3-hydroxymyristoyl]-N-acetyl-alpha-D-glucosamine. This compound interacts with water through UDP-3-O-acyl-N-acetylglucosamine deacetylase resulting in an acetic acid and UDP-3-O-(3-hydroxymyristoyl)-α-D-glucosamine. The latter compound interacts with (3R)-3-hydroxymyristoyl-[acp] through UDP-3-O-(R-3-hydroxymyristoyl)-glucosamine N-acyltransferase releasing a hydrogen ion, a holo-acp and UDP-2-N,3-O-bis[(3R)-3-hydroxytetradecanoyl]-α-D-glucosamine. The latter compound is hydrolase by interacting with water and a UDP-2,3-diacylglucosamine hydrolase resulting in UMP, hydrogen ion and 2,3-bis[(3R)-3-hydroxymyristoyl]-α-D-glucosaminyl 1-phosphate. This last compound then interacts with a UDP-2-N,3-O-bis[(3R)-3-hydroxytetradecanoyl]-α-D-glucosamine through a lipid A disaccharide synthase resulting in a release of UDP, hydrogen ion and a lipid A disaccharide. The lipid A disaccharide is phosphorylated by an ATP mediated tetraacyldisaccharide 4'-kinase resulting in the release of hydrogen ion and lipid IVA. A D-ribulose 5-phosphate is isomerized with D-arabinose 5-phosphate isomerase 2 to result in a D-arabinose 5-phosphate. This compounds interacts with water and phosphoenolpyruvic acid through a 3-deoxy-D-manno-octulosonate 8-phosphate synthase resulting in the release of phosphate and 3-deoxy-D-manno-octulosonate 8-phosphate. This compound interacts with water through a 3-deoxy-D-manno-octulosonate 8-phosphate phosphatase thus releasing a phosphate and a 3-deoxy-D-manno-octulosonate. The latter compound interacts with CTP through a 3-deoxy-D-manno-octulosonate cytidylyltransferase resulting in a pyrophosphate and CMP-3-deoxy-α-D-manno-octulosonate. CMP-3-deoxy-α-D-manno-octulosonate and lipid IVA interact with each other through a KDO transferase resulting in CMP, hydrogen ion and alpha-Kdo-(2-->6)-lipid IVA. The latter compound reacts with CMP-3-deoxy-α-D-manno-octulosonate through a KDO transferase resulting in a CMP, hydrogen ion, and a a-Kdo-(2->4)-a-Kdo-(2->6)-lipid IVA. The latter compound can either react with a palmitoleoyl-acp through a palmitoleoyl acyltransferase resulting in the release of a holo-acyl carriere protein and a Kdo2-palmitoleoyl-lipid IVa which in turn reacts with a myristoyl-acp through a myristoyl-acp dependent acyltransferase resulting in a release of a holo-acp and a Kdo2-lipid A, cold adapted, or it can interact with a dodecanoyl-[acp] lauroyl acyltransferase resulting in a holo-[acp] and a (KDO)2-(lauroyl)-lipid IVA. The latter compound reacts with a myristoyl-[acp] through a myristoyl-acyl carrier protein (ACP)-dependent acyltransferase resulting in a holo-[acp], (KDO)2-lipid A. The latter compound reacts with ADP-L-glycero-beta-D-manno-heptose through ADP-heptose:LPS heptosyltransferase I resulting hydrogen ion, ADP, heptosyl-KDO2-lipid A. The latter compound interacts with ADP-L-glycero-beta-D-manno-heptose through ADP-heptose:LPS heptosyltransferase II resulting in ADP, hydrogen ion and (heptosyl)2-Kdo2-lipid A. The latter compound UDP-glucose interacts with (heptosyl)2-Kdo2-lipid A resulting in UDP, hydrogen ion and glucosyl-(heptosyl)2-Kdo2-lipid A. Glucosyl-(heptosyl)2-Kdo2-lipid A (Escherichia coli) is phosphorylated through an ATP-mediated lipopolysaccharide core heptose (I) kinase resulting in ADP, hydrogen ion and glucosyl-(heptosyl)2-Kdo2-lipid A-phosphate. The latter compound interacts with ADP-L-glycero-beta-D-manno-heptose through a lipopolysaccharide core heptosyl transferase III resulting in ADP, hydrogen ion, and glucosyl-(heptosyl)3-Kdo2-lipid A-phosphate. The latter compound is phosphorylated through an ATP-driven lipopolysaccharide core heptose (II) kinase resulting in ADP, hydrogen ion and glucosyl-(heptosyl)3-Kdo2-lipid A-bisphosphate. The latter compound interacts with UDP-alpha-D-galactose through a UDP-D-galactose:(glucosyl)lipopolysaccharide-1,6-D-galactosyltransferase resulting in a UDP, a hydrogen ion and a galactosyl-glucosyl-(heptosyl)3-Kdo2-lipid A-bisphosphate. The latter compound interacts with UDP-glucose through a (glucosyl)LPS α-1,3-glucosyltransferase resulting in a hydrogen ion, a UDP and galactosyl-(glucosyl)2-(heptosyl)3-Kdo2-lipid A-bisphosphate. This compound then interacts with UDP-glucose through a UDP-glucose:(glucosyl)LPS α-1,2-glucosyltransferase resulting in UDP, a hydrogen ion and galactosyl-(glucosyl)3-(heptosyl)3-Kdo2-lipid A-bisphosphate. This compound then interacts with ADP-L-glycero-beta-D-manno-heptose through a lipopolysaccharide core biosynthesis; heptosyl transferase IV; probably hexose transferase resulting in a Lipid A-core. A lipid A-core is then exported into the periplasmic space by a lipopolysaccharide ABC transporter. The lipid A-core is then flipped to the outer surface of the inner membrane by the ATP-binding cassette (ABC) transporter, MsbA. An additional integral membrane protein, YhjD, has recently been implicated in LPS export across the IM. The smallest LPS derivative that supports viability in E. coli is lipid IVA. However, it requires mutations in either MsbA or YhjD, to suppress the normally lethal consequence of an incomplete lipid A . Recent studies with deletion mutants implicate the periplasmic protein LptA, the cytosolic protein LptB, and the IM proteins LptC, LptF, and LptG in the subsequent transport of nascent LPS to the outer membrane (OM), where the LptD/LptE complex flips LPS to the outer surface.

Proteins
Pyruvate dehydrogenase

Genes in the diagram
gudX, waaF, waaC, wcaL, lpxD, lpxL, ptsH

Compounds and other labels in the diagram
(3R)-3-hydroxymyristoyl-[acp] ; (heptosyl)2-Kdo2-lipid A; (KDO)2-(lauroyl)-lipid IVA; (KDO)2-lipid A; 2,3-bis[(3R)-3-hydroxymyristoyl]-α-D-glucosaminyl 1-phosphate; 3-deoxy-D-manno-octulosonate; 3-deoxy-D-manno-octulosonate 8-phosphate 	; a-Kdo-(2->4)-a-Kdo-(2->6)-lipid IVA; Acetic acid; Acetyl-CoA; Adenosine diphosphate; Adenosine triphosphate; ADP-L-glycero-β-D-manno-heptose; a holo-[acyl-carrier protein]; a palmitoleoyl-[acp] ; CMP-3-deoxy-α-D-manno-octulosonate 	; Coenzyme A; Cytidine monophosphate; Cytidine triphosphate; D-Arabinose 5-phosphate; D-Fructose; D-Ribulose 5-phosphate; dodecanoyl-[acp] ; Fructose 6-phosphate; galactosyl-(glucosyl)2-(heptosyl)3-Kdo2-lipid A-bisphosphate 	; galactosyl-(glucosyl)3-(heptosyl)3-Kdo2-lipid A-bisphosphate 	; galactosyl-glucosyl-(heptosyl)3-Kdo2-lipid A-bisphosphate 	; Glucosamine-1P; Glucosamine 6-phosphate; glucosyl-(heptosyl)2-Kdo2-lipid A; glucosyl-(heptosyl)2-Kdo2-lipid A-phosphate; glucosyl-(heptosyl)3-Kdo2-lipid A-bisphosphate 	; glucosyl-(heptosyl)3-Kdo2-lipid A-phosphate; heptosyl-Kdo2-lipid A; Hydrogen Ion; KDO2-(palmitoleoyl)-lipid IVA; KDO2-lipid A, cold adapted; L-Glutamic acid; L-Glutamine;  lipid A-core; lipid A disaccharide 	; lipid IVA;  myristoyl-[acp]; N-Acetyl-glucosamine 1-phosphate; Phosphate; Phosphoenolpyruvic acid; Pyrophosphate; UDP-2-N,3-O-bis[(3R)-3-hydroxytetradecanoyl]-α-D-glucosamine; UDP-3-O-(3-hydroxymyristoyl)-α-D-glucosamine; UDP-3-O-[(3R)-3-hydroxymyristoyl]-N-acetyl-α-D-glucosamine; UDP-α-D-galactose; Uridine 5'-monophosphate; Uridine diphosphate-N-acetylglucosamine; Uridine diphosphate glucose; Uridine triphosphate; Water; α-Kdo-(2→6)-lipid IVA 	

References
PMID 1597